Reaction: ATP + UTP + Hydrazine <-> ADP + Phosphate + N4-Amino-CTP (SABIO-RK)

Escherichia coli: CTP synthase (EC 6.3.4.2). Source: Alternative substrates for wild-type and L109A E. coli CTP Synthases (PMID 15511226).
  - UTP + ATP + Hydrazine => N4-Amino-CTP + ADP + Phosphate; concentration(UTP) 0.001 M, kcat/Km(Hydrazine) 147 ± 19 M^-1 s^-1, concentration(Enzyme) 0.02 mg/ml, concentration(ATP) 0.001 M, concentration(Hydrazine) 0.005 to 0.1 M
  - ATP + Hydrazine + UTP => N4-Amino-CTP + ADP + Phosphate